BMP2 mutation
KEGG variant 650v1, Homo sapiens
Type: Loss of function
Gene: BMP2  bone morphogenetic protein 2

Variations:
  mutations; OmimVar: 112261

Networks:
  TGFB signaling (nt06507)

Diseases:
  Brachydactyly (H00482)

References:
  Gomez-Puerto MC et al. Bone morphogenetic protein receptor signal transduction in human disease. J Pathol 247:9-20 (2019) PMID:30246251
